iron-sulfur cluster assembly (Dmel)
Organism: Drosophila melanogaster
Type: Gene Ontology causal activity model

Activities:
1. NADPH-iron-sulfur [2Fe-2S] protein oxidoreductase activity, enabled by CG13667 [GO_REF:0000024]
   input: CIAPIN1 [GO_REF:0000024]
   occurs in: cytosol [GO_REF:0000033]
   part of: iron-sulfur cluster assembly [GO_REF:0000024]
   directly positively regulates (+) step 2 (CIAPIN1 electron transfer activity) [GO_REF:0000024]
2. electron transfer activity, enabled by CIAPIN1 [GO_REF:0000024]
   occurs in: cytosol [GO_REF:0000024]
   part of: iron-sulfur cluster assembly [GO_REF:0000002]
   provides input for step 17 (cytosolic [4Fe-4S] assembly scaffold complex 4 iron, 4 sulfur cluster binding) [PMID 29491838]
3. ferrous iron transmembrane transporter activity, enabled by mfrn [GO_REF:0000033]
   occurs in: mitochondrial inner membrane [FB:FBrf0208298, PMID 19453295]
   output: iron(2+) [GO_REF:0000033]
   part of: iron import into the mitochondrion [FB:FBrf0208298, PMID 19453295]
4. ferrous iron binding, enabled by IscU [FB:FBrf0234626, PMID 27738674]
   input: iron(2+) [FB:FBrf0234626, PMID 27738674]
   occurs in: mitochondrial matrix [FB:FBrf0238243, PMID 29491838]
   part of: [2Fe-2S] cluster assembly [FB:FBrf0234626, PMID 27738674]
   provides input for step 14 (IscU iron-sulfur cluster chaperone activity) [FB:FBrf0234626, PMID 27738674]
5. enzyme activator activity, enabled by fh [GO_REF:0000024]
   occurs in: mitochondrial matrix [FB:FBrf0255270, GO_REF:0000024]
   part of: [2Fe-2S] cluster assembly [FB:FBrf0238243, PMID 29491838]
   directly positively regulates (+) step 13 (Nfs1 sulfur carrier activity) [GO_REF:0000024]
6. ferredoxin-NADP+ reductase activity, enabled by dare [GO_REF:0000024]
   occurs in: mitochondrial matrix [PMID 29491838]
   part of: iron-sulfur cluster assembly [PMID 29491838]
   provides input for step 7 (Fdx1 electron transfer activity)
7. electron transfer activity, enabled by Fdx1 [GO_REF:0000033]
   occurs in: mitochondrial matrix [FB:FBrf0238243, PMID 29491838]
   part of: iron-sulfur cluster assembly [FB:FBrf0238243, PMID 29491838]
   provides input for step 14 (IscU iron-sulfur cluster chaperone activity) [GO_REF:0000024]; step 22 (mitochondrial [4Fe-4S] assembly complex 4 iron, 4 sulfur cluster binding) [GO_REF:0000033]
8. ATPase activator activity, enabled by Hsc20 [FB:FBrf0174215, GO_REF:0000002]
   occurs in: mitochondrial matrix [FB:FBrf0238243, PMID 29491838]
   part of: iron-sulfur cluster assembly [FB:FBrf0174215, GO_REF:0000002, GO_REF:0000033]
   directly positively regulates (+) step 9 (Hsc70-5 ATP-dependent protein folding chaperone) [FB:FBrf0174215, GO_REF:0000002]
9. ATP-dependent protein folding chaperone, enabled by Hsc70-5 [FB:FBrf0174215, GO_REF:0000002]
   occurs in: mitochondrial matrix [FB:FBrf0255270, GO_REF:0000024]
   part of: [2Fe-2S] cluster assembly [FB:FBrf0238243, PMID 29491838]
   directly positively regulates (+) step 14 (IscU iron-sulfur cluster chaperone activity) [FB:FBrf0174215, GO_REF:0000002]
10. structural molecule activity, enabled by bcn92 [GO_REF:0000024]
   occurs in: mitochondrial matrix [FB:FBrf0238243, PMID 29491838]
   part of: [2Fe-2S] cluster assembly [FB:FBrf0238243, PMID 29491838]
   directly positively regulates (+) step 12 (Nfs1 cysteine desulfurase activity) [GO_REF:0000024]
11. structural molecule activity, enabled by ND-ACP [GO_REF:0000024]
   occurs in: mitochondrion [GO_REF:0000033]
   part of: [2Fe-2S] cluster assembly [GO_REF:0000024]
   directly positively regulates (+) step 12 (Nfs1 cysteine desulfurase activity) [GO_REF:0000024]
12. cysteine desulfurase activity, enabled by Nfs1 [FB:FBrf0238243, PMID 29491838]
   L-cysteine zwitterion => L-alanine [FB:FBrf0238243, PMID 29491838]
   occurs in: mitochondrial matrix [FB:FBrf0238243, PMID 29491838]
   part of: [2Fe-2S] cluster assembly [FB:FBrf0174215, GO_REF:0000002]
   provides input for step 13 (Nfs1 sulfur carrier activity) [GO_REF:0000024]
13. sulfur carrier activity, enabled by Nfs1 [GO_REF:0000024]
   input: IscU [GO_REF:0000024]
   occurs in: mitochondrial matrix [FB:FBrf0238243, PMID 29491838]
   part of: [2Fe-2S] cluster assembly [FB:FBrf0174215, GO_REF:0000002]
   provides input for step 14 (IscU iron-sulfur cluster chaperone activity) [GO_REF:0000024]
14. iron-sulfur cluster chaperone activity, enabled by IscU [GO_REF:0000024]
   occurs in: mitochondrial matrix [FB:FBrf0238243, PMID 29491838]
   part of: [2Fe-2S] cluster assembly [FB:FBrf0234626, PMID 27738674]
   provides input for step 15 (Grx5 2 iron, 2 sulfur cluster binding) [GO_REF:0000024]
15. 2 iron, 2 sulfur cluster binding, enabled by Grx5 [GO_REF:0000024]
   occurs in: mitochondrial matrix [FB:FBrf0238243, PMID 29491838]
   output: Fe2S2 iron-sulfur cluster [GO_REF:0000024]
   part of: [2Fe-2S] cluster assembly [FB:FBrf0238243, PMID 29491838]
   is causally upstream of, positive effect (+) step 16 (ABCB7 ABC-type iron-sulfur cluster transporter activity)
   provides input for step 20 (mitochondrial [4Fe-4S] assembly complex 2 iron, 2 sulfur cluster binding) [GO_REF:0000024]
16. ABC-type iron-sulfur cluster transporter activity, enabled by ABCB7 [GO_REF:0000024]
   occurs in: mitochondrial inner membrane [FB:FBrf0255270, GO_REF:0000024, GO_REF:0000033]
   part of: iron-sulfur cluster export from the mitochondrion [FB:FBrf0255270, GO_REF:0000024]
   provides input for step 17 (cytosolic [4Fe-4S] assembly scaffold complex 4 iron, 4 sulfur cluster binding) [PMID 29491838]
17. 4 iron, 4 sulfur cluster binding, enabled by cytosolic [4Fe-4S] assembly scaffold complex (made of Nubp1, Nubp2) [PMID 29491838]
   occurs in: cytosol [PMID 29491838]
   part of: [4Fe-4S] cluster assembly [PMID 29491838]
   provides input for step 18 (cytosolic [4Fe-4S] assembly targeting complex iron-sulfur cluster chaperone activity) [FB:FBrf0238243, PMID 29491838]
18. iron-sulfur cluster chaperone activity, enabled by cytosolic [4Fe-4S] assembly targeting complex (made of CG17683, Ciao1, Mms19, galla-2) [FB:FBrf0238243, PMID 29491838]
   occurs in: cytosol [FB:FBrf0238243, PMID 29491838]
   output: Fe4S4 iron-sulfur cluster [FB:FBrf0238243, PMID 29491838]
   part of: [4Fe-4S] cluster assembly [FB:FBrf0238243, PMID 29491838]
19. activity of iron-sulfur protein [PMID 31935115]
   input: Fe2S2 iron-sulfur cluster [PMID 31935115]
20. 2 iron, 2 sulfur cluster binding, enabled by mitochondrial [4Fe-4S] assembly complex (made of CG13623, MagR) [PMID 29491838]
   occurs in: mitochondrial matrix [FB:FBrf0238243, PMID 29491838]
   part of: [4Fe-4S] cluster assembly [FB:FBrf0238243, PMID 29491838]
   provides input for step 22 (mitochondrial [4Fe-4S] assembly complex 4 iron, 4 sulfur cluster binding) [FB:FBrf0238243, PMID 29491838]
21. activity of CG8043 [GO_REF:0000015]
   occurs in: mitochondrial matrix [FB:FBrf0238243, FB:FBrf0255270, GO_REF:0000024, GO_REF:0000033, PMID 29491838]
   part of: [4Fe-4S] cluster assembly [FB:FBrf0238243, PMID 29491838]
   directly positively regulates (+) step 22 (mitochondrial [4Fe-4S] assembly complex 4 iron, 4 sulfur cluster binding) [GO_REF:0000015]
22. 4 iron, 4 sulfur cluster binding, enabled by mitochondrial [4Fe-4S] assembly complex (made of CG13623, MagR) [PMID 29491838]
   occurs in: mitochondrial matrix [FB:FBrf0238243, PMID 29491838]
   output: Fe4S4 iron-sulfur cluster [PMID 31935115]
   part of: [4Fe-4S] cluster assembly [FB:FBrf0238243, PMID 29491838]
23. activity of iron-sulfur protein [FB:FBrf0238243, PMID 29491838]
   input: Fe4S4 iron-sulfur cluster [FB:FBrf0238243, PMID 29491838]
24. 4 iron, 4 sulfur cluster binding, enabled by CG32500 [FB:FBrf0255270, GO_REF:0000024]
   input: Fe4S4 iron-sulfur cluster [PMID  31935115]
   occurs in: mitochondrial matrix [FB:FBrf0238243, PMID 29491838]
   part of: protein maturation [FB:FBrf0238243, PMID 29491838]
   is causally upstream of, positive effect (+) step 26 (Nubpl ATP-dependent FeS chaperone activity) [PMID  31935115]; step 25 (CG31126 activity) [PMID 29491838]
25. activity of CG31126 [FB:FBrf0238243, PMID 29491838]
   occurs in: mitochondrial matrix [FB:FBrf0238243, PMID 29491838]
   part of: protein maturation [FB:FBrf0238243, PMID 29491838]
26. ATP-dependent FeS chaperone activity, enabled by Nubpl [FB:FBrf0174215, GO_REF:0000002]
   occurs in: mitochondrial inner membrane [FB:FBrf0252167, PMID 34950192]
   part of: mitochondrial respiratory chain complex I assembly [GO_REF:0000033]

Gene products: ABCB7, CG13623, CG13667, CG17683, CG31126, CG32500, CG8043, CIAPIN1, Ciao1, Fdx1, Grx5, Hsc20, Hsc70-5, IscU, MagR, Mms19, ND-ACP, Nfs1, Nubp1, Nubp2, Nubpl, bcn92, dare, fh, galla-2, mfrn